MNXR108194: 4-amino-2-methyl-5-phosphomethylpyrimidine synthetase

Reaction: 5'-deoxyadenosine + 4-amino-2-methyl-5-(phosphooxymethyl)pyrimidine + 3 H(+) + formate + CO + L-methionine = 5-amino-1-(5-phospho-beta-D-ribosyl)imidazole + S-adenosyl-L-methionine
Mass and charge balanced.
EC numbers: 4.1.99.17 (phosphomethylpyrimidine synthase)

The same reaction in each source database:
- BiGG AMPMS3 (4-amino-2-methyl-5-phosphomethylpyrimidine synthetase): 4-Amino-2-methyl-5-phosphomethylpyrimidine + 5'-Deoxyadenosine + Formate + 2 H+ + L-Methionine + Carbon monoxide = 5-amino-1-(5-phospho-D-ribosyl)imidazole + S-Adenosyl-L-methionine
- BiGG AMPMS_h (4-amino-2-methyl-5-phosphomethylpyrimidine synthetase): Carbon monoxide + Formate + 2 H+ + 4-Amino-2-methyl-5-phosphomethylpyrimidine + 5'-Deoxyadenosine + L-Methionine = 5-amino-1-(5-phospho-D-ribosyl)imidazole + S-Adenosyl-L-methionine
- KEGG R03472 (5-amino-1-(5-phospho-D-ribosyl)imidazole formate-lyase (decarboxylating, 4-amino-2-methyl-5-phosphomethylpyrimidine-forming)): Aminoimidazole ribotide + S-Adenosyl-L-methionine <=> 4-Amino-2-methyl-5-(phosphooxymethyl)pyrimidine + 5'-Deoxyadenosine + L-Methionine + Formate + CO
- MetaCyc PYRIMSYN1-RXN: S-adenosyl-L-methionine + 5-amino-1-(5-phospho-beta-D-ribosyl)imidazole => 4-amino-2-methyl-5-(phosphooxymethyl)pyrimidine + 5'-deoxyadenosine + L-methionine + formate + carbon monoxide + 3 H+
- Rhea 24840: 5-amino-1-(5-phospho-beta-D-ribosyl)imidazole + S-adenosyl-L-methionine = 4-amino-2-methyl-5-(phosphooxymethyl)pyrimidine + CO + 5'-deoxyadenosine + formate + L-methionine + 3 H(+)
